Fatty acid beta-oxidation in Marinomonas sp. (strain MWYL1)

Class: Lipid metabolism

Member: 3-ketoacyl-CoA thiolase, gene fadA (Mmwyl1_1579), UniProt A6VVM8, EC 2.3.1.16
  an acyl-CoA + acetyl-CoA = a 3-oxoacyl-CoA + CoA [RHEA:21564]
  Location: Cytoplasm
  Function: Catalyzes the final step of fatty acid oxidation in which acetyl-CoA is released and the CoA ester of a fatty acid two carbons shorter is formed.
  Evidence for the pathway: by sequence model
